Pik3c2a (MGI:MGI:1203729)
GO-CAM causal activity model. Organism: Mus musculus.

Annotated activities:
- Pik3c2a has 1-phosphatidylinositol-3-kinase activity [direct assay: PMID 8663140]
- Pik3c2a acts causally upstream of or within phosphatidylinositol-3-phosphate biosynthetic process [genetic interaction: PMID 24098492]
- Pik3c2a acts causally upstream of or within negative regulation of zinc ion transmembrane transport [mutant phenotype: PMID 23823722]
- Pik3c2a acts causally upstream of or within cellular response to starvation [genetic interaction: PMID 24098492]
- Pik3c2a acts causally upstream of or within macroautophagy [genetic interaction: PMID 24098492]
- Pik3c2a acts causally upstream of or within autophagosome organization [genetic interaction: PMID 24098492]